Type: chemical
Organism: Homo sapiens

Targets:
- [this chemical] down-regulates AURKA by chemical inhibition. Other

Regulator: 4-(3-chloro-2-fluorophenoxy)-1-[[6-(2-thiazolylamino)-2-pyridinyl]methyl]-1-cyclohexanecarboxylic acid
Identifier: CHEBI:125340